# Hesperetin
KEGG compound C01709
Also called: 3',5,7-Trihydroxy-4'-methoxyflavanone

[Properties]
- Formula: C16H14O6
- Exact mass: 302.0790
- Mol weight: 302.28

[Reactions]
- UDP-glucose + Hesperetin <=> UDP + Hesperetin 7-O-glucoside (R08021, EC 2.4.1.185)
- Naringenin <=> Hesperetin (R08026)
- Hesperidin + H2O <=> Hesperetin + Rutinose (R09534, EC 3.2.1.168)

[Pathways]
- Flavonoid biosynthesis (map00941)

[Classification]
- Lipids > PK  Polyketides > PK12 Flavonoids > PK1214 Flavanones
- Phytochemical compounds > Flavonoids > Flavonoids > Flavanones
- Dietary phytochemicals [br08012.html] > Flavonoids

[Cross-references]
- CAS: 520-33-2
- PubChem: 4847
- ChEBI: 28230
- LIPIDMAPS: LMPK12140003
- KNApSAcK: C00000968
- PDB-CCD: 6JP[PDBj]
- NIKKAJI: J9.235E
